NODULIN-LIKE_PROTEIN_FAMILY
Arabidopsis thaliana, PlantGSEA

Nodulin-like protein family

Collection: other

Genes (63):
- AT1G18940 (Nodulin-like / Major Facilitator Superfamily protein)
- AT1G21140 (Vacuolar iron transporter (VIT) family protein)
- AT1G74780 (Nodulin-like / Major Facilitator Superfamily protein)
- AT1G76800 (Vacuolar iron transporter (VIT) family protein)
- AT1G80530 (Major facilitator superfamily protein)
- AT2G16660 (Major facilitator superfamily protein)
- AT2G28120 (Major facilitator superfamily protein)
- AT2G30300 (Major facilitator superfamily protein)
- AT2G34350 (Nodulin-like / Major Facilitator Superfamily protein)
- AT2G39210 (Major facilitator superfamily protein)
- AT3G01630 (Major facilitator superfamily protein)
- AT3G01930 (Major facilitator superfamily protein)
- AT3G25190 (Vacuolar iron transporter (VIT) family protein)
- AT3G43630 (Vacuolar iron transporter (VIT) family protein)
- AT3G43660 (Vacuolar iron transporter (VIT) family protein)
- AT4G19180 (GDA1/CD39 nucleoside phosphatase family protein)
- AT4G19450 (Major facilitator superfamily protein)
- AT4G34950 (Major facilitator superfamily protein)
- AT5G14120 (Major facilitator superfamily protein)
- AT5G50520 (Major facilitator superfamily protein)
- AT5G50630 (Major facilitator superfamily protein)
- NFD4 (Major facilitator superfamily protein)
- SIAR1 (nodulin MtN21 /EamA-like transporter family protein)
- UMAMIT1 (nodulin MtN21 /EamA-like transporter family protein)
- UMAMIT10 (nodulin MtN21 /EamA-like transporter family protein)
- UMAMIT11 (nodulin MtN21 /EamA-like transporter family protein)
- UMAMIT12 (nodulin MtN21 /EamA-like transporter family protein)
- UMAMIT13 (nodulin MtN21 /EamA-like transporter family protein)
- UMAMIT14 (nodulin MtN21 /EamA-like transporter family protein)
- UMAMIT15 (nodulin MtN21 /EamA-like transporter family protein)
- UMAMIT16-psi (nodulin MtN21 /EamA-like transporter family protein)
- UMAMIT17 (nodulin MtN21 /EamA-like transporter family protein)
- UMAMIT19 (nodulin MtN21 /EamA-like transporter family protein)
- UMAMIT20 (nodulin MtN21 /EamA-like transporter family protein)
- UMAMIT21 (nodulin MtN21 /EamA-like transporter family protein)
- UMAMIT23 (nodulin MtN21 /EamA-like transporter family protein)
- UMAMIT24 (nodulin MtN21 /EamA-like transporter family protein)
- UMAMIT25 (nodulin MtN21 /EamA-like transporter family protein)
- UMAMIT26 (nodulin MtN21 /EamA-like transporter family protein)
- UMAMIT27 (nodulin MtN21 /EamA-like transporter family protein)
- UMAMIT28 (nodulin MtN21 /EamA-like transporter family protein)
- UMAMIT29 (nodulin MtN21 /EamA-like transporter family protein)
- UMAMIT3 (nodulin MtN21 /EamA-like transporter family protein)
- UMAMIT30 (nodulin MtN21 /EamA-like transporter family protein)
- UMAMIT31 (nodulin MtN21 /EamA-like transporter family protein)
- UMAMIT32 (nodulin MtN21 /EamA-like transporter family protein)
- UMAMIT33 (nodulin MtN21 /EamA-like transporter family protein)
- UMAMIT34 (nodulin MtN21 /EamA-like transporter family protein)
- UMAMIT35 (Nodulin MtN21 /EamA-like transporter family protein)
- UMAMIT36 (nodulin MtN21 /EamA-like transporter family protein)
- UMAMIT37 (nodulin MtN21 /EamA-like transporter family protein)
- UMAMIT38 (EamA-like transporter family)
- UMAMIT4 (nodulin MtN21 /EamA-like transporter family protein)
- UMAMIT40 (nodulin MtN21 /EamA-like transporter family protein)
- UMAMIT41 (nodulin MtN21 /EamA-like transporter family protein)
- UMAMIT43-psi (Nodulin MtN21 /EamA-like transporter family protein)
- UMAMIT46 (nodulin MtN21 /EamA-like transporter family protein)
- UMAMIT47 (nodulin MtN21 /EamA-like transporter family protein)
- UMAMIT6 (nodulin MtN21 /EamA-like transporter family protein)
- UMAMIT7 (Nodulin MtN21 /EamA-like transporter family protein)
- UMAMIT8 (nodulin MtN21 /EamA-like transporter family protein)
- UMAMIT9 (nodulin MtN21 /EamA-like transporter family protein)
- WAT1 (Walls Are Thin 1)
